SPTLC2 (serine palmitoyltransferase, long chain base subunit 2)
Signalling relations curated in SPIKE. Organism: Homo sapiens.

Interacts with: SPTLC1 (IP) [PMID 16189514]; BCL6 (Y2H) [PMID 17145710]